labdenediol and sclareol biosynthesis

Organisms with evidence: Nicotiana glutinosa
Source: PlantCyc 17.0

Steps:
1. (13E)-8α-hydroxylabd-13-en-15-yl pyrophosphate + H2O => sclareol + pyrophosphate (EC 4.2.3.141; RXN-9454)
   enzyme: sclareol synthase [Nicotiana glutinosa], gene not recorded (protein labdane diterpene synthase); activated by Mg2+; inhibited by EDTA. Note: The enzymatic activities to convert geranylgeranyl diphosphate into both labdenediol and sclareol using radioactive labeled geranylgeranyl diphosphate have been observed in cell-free extracts from trichome-bearing tissues of Nicotiana glutinosa. The protein(s) were partially purified and subjected to biochemical assays which demonstrated the ability to catalyze the cyclization of geranylgeranyl diphosphate to form both labdenediol and sclareol. Utilizing basic purification procedures including chromatographic methods such as gel filtration, anion exchange, hydroxyapatite chromatography, and isoelectric focusing did not separate the activities which catalyzed the formation of labdenediol and sclareol. Hence, it was concluded that there was a labdane diterpene synthase present which was able to carry out both reactions. However, it remains to be shown whether or not one or more similar proteins are involved in the formation of the two reaction products and if the protein(s) catalyze both reactions from geranylgeranyl diphosphate to labdenediol or sclareol via the supposed intermediate copal-8-ol-diphosphate.
2. (13E)-8α-hydroxylabd-13-en-15-yl pyrophosphate + H2O => (13E)-labdene-8alpha,15-diol + pyrophosphate (EC 4.2.3; RXN18C3-50)
   enzyme: labdenediol synthase [Nicotiana glutinosa], gene not recorded (protein labdane diterpene synthase); activated by Mg2+; inhibited by EDTA. Note: The enzymatic activities to convert geranylgeranyl diphosphate into both labdenediol and sclareol using radioactive labeled geranylgeranyl diphosphate have been observed in cell-free extracts from trichome-bearing tissues of Nicotiana glutinosa. The protein(s) were partially purified and subjected to biochemical assays which demonstrated the ability to catalyze the cyclization of geranylgeranyl diphosphate to form both labdenediol and sclareol. Utilizing basic purification procedures including chromatographic methods such as gel filtration, anion exchange, hydroxyapatite chromatography, and isoelectric focusing did not separate the activities which catalyzed the formation of labdenediol and sclareol. Hence, it was concluded that there was a labdane diterpene synthase present which was able to carry out both reactions. However, it remains to be shown whether or not one or more similar proteins are involved in the formation of the two reaction products and if the protein(s) catalyze both reactions from geranylgeranyl diphosphate to labdenediol or sclareol via the supposed intermediate copal-8-ol-diphosphate.

Identifier: PWY18C3-18
Pathway class: Diterpenoid Biosynthesis
Part of: superpathway of glandular trichomes produced diterpenoids (tobacco)
Linked pathways: (13E)-8α-hydroxylabd-13-en-15-yl pyrophosphate -> cis-abienol biosynthesis
Expected taxonomic range: Solanaceae
References: PMID 24242718, 23757397, 16668241, 21275647, 2652002, 24234021, 24254279, 4436652, 25846965, 23113661, 22959531, 23133579, 22834731, 20595348, 22563774

Summary:
The labdane diterpenoids sclareol and labdenediol (this pathway) exemplify dicyclic compounds which together with the macrocyclic cembrenoids (see cembratrienediol biosynthesis) represent one of the two prevailing specialized metabolite groups of the nightshade family [PMID 24242718, 23757397]. The first occurrence of labdenediol was reported for Nicotiana tabacum and Nicotiana glutinosa. But both compounds have also been found outside the Solaneceae plant family, for instance in Pinus pinea. As all the other major diterpenoids both sclareol and labdenediol are produced in glandular trichomes which cover leaves, stems and flowers of many higher plants [PMID 16668241]. Trichomes are epidermal outgrows and fulfill in plants a number of functions such as the regulation of evaporation, temperature and light. Various types of trichomes found in the Solanaceae family have taken over specific functions in producing specialized metabolites involved in the plants defense system [PMID 2652002] and are characterized by a high dynamic of biochemical processes [PMID 21275647, 22563774]. Labdanoids formed in trichomes reportedly protect Nicotiana species from pathogens such as the fungus Colletotrichum lagenarium [PMID 24234021], prevent the germination of the causative agent for blue mold in Nicotiana, i.e. the oomycete Peronospora tabacina [PMID 24254279] and act as insecticide on Nicotiana tabacum plants [PMID 24242718]. Sclareol has also been demonstrated to influence growth-regulatory processes of fungal hyphae and thus prevents fungal infections on Nicotiana glutinosa leaves [PMID 4436652]. Furthermore, labdanoids such as sclareol have commercial value as precursor for compounds that increase the smoke quality during leaf curing and raw material in the semi-synthesis of Ambrox [PMID 25846965, 23113661], an amber substance with a widespread usage in the fragrance industry [PMID 25846965]. The biosynthesis of sclareol has been first described and investigated in glandular trichomes of Salvia sclarea in which the pathway, associated enzymes, genes and secretion have been elucidated [PMID 22959531, 23133579, 22834731, 20595348]. In cell free extracts of Nicotiana glutinosa the enzymatic activities to convert geranylgeranyl diphosphate into both labdenediol and sclareol using radioactive labeled geranylgeranyl diphosphate have been observed. The partially purified protein clearly demonstrated the catalytic activities but despite efforts to further purify and separate the respective enzymes this goal could not be achieved at the time. It remains to be shown whether or not one or more similar proteins are involved in the formation of the two reaction products and if the characterized protein(s) catalyze both reactions from geranylgeranyl diphosphate to labdenediol or sclareol via the supposed intermediate copal-8-ol-diphosphate.
